MNXR176244: adenylyl-sulfate reductase (thioredoxin)

Reaction: adenosine 5'-phosphosulfate + Red-Thioredoxin = H(+) + sulfite + AMP + Ox-Thioredoxin
Mass and charge balanced.
Compounds:
- adenosine 5'-phosphosulfate (MNXM1103086; chebi:58243), C10H12N5O10PS, charge -2, SMILES NC1=NC=NC2=C1N=CN2[C@@H]1O[C@H](COP(=O)([O-])OS(=O)(=O)[O-])[C@@H](O)[C@H]1O
- Red-Thioredoxin (MNXM741336; seedM:cpd28060), C10H14N4O4S2*4, charge 0, SMILES [*][NH2+]C(C[S-])C(=O)NC([*])C(=O)NC([*])C(=O)NC(CS)C([*])=O
- H(+) (MNXM1; mnx:PROTON), H, charge 1, SMILES [H+]
- sulfite (MNXM726339; chebi:17359), O3S, charge -2, SMILES O=S([O-])[O-]
- AMP (MNXM728294; chebi:456215), C10H12N5O7P, charge -2, SMILES NC1=NC=NC2=C1N=CN2[C@@H]1O[C@H](COP(=O)([O-])[O-])[C@@H](O)[C@H]1O
- Ox-Thioredoxin (MNXM729080; seedM:cpd27735), C10H13N4O4S2*4, charge 1, SMILES [*][NH2+]C1CSSCC(C([*])=O)NC(=O)C([*])NC(=O)C([*])NC1=O
EC numbers: 1.8.4.10 (adenylyl-sulfate reductase (thioredoxin))

The same reaction in each source database:
- ModelSEED rxn22316 (adenylyl-sulfate reductase (thioredoxin); AMP,sulfite:thioredoxin-disulfide oxidoreductase (adenosine-5'-phosphosulfate-forming); RXN-12019.c; thioredoxin-dependent 5'-adenylylsulfate reductase): AMP + H+ + Sulfite + Ox-Thioredoxin = APS + Red-Thioredoxin
